Pathway figure: Hypothetical model of the compartmentalization of biosynthetic pathways involved in penicillin and cephalosporin C formation
Paper: The significance of peroxisomes in secondary metabolite biosynthesis in filamentous fungi. Magdalena Bartoszewska, et al. Biotechnol Lett. 2011 Oct;33(10):1921-1931. PMC3173629, F3

Caption: Hypothetical model of the compartmentalization of biosynthetic pathways involved in penicillin and cephalosporin C formation. The fungal β-lactam antibiotics derive from three amino acids (l-α-aminoadipic acid (l-α-AAA), l-cysteine, and l-valine, which are condensed via the function of ACV synthetase) into the tripeptide δ-(l-α-aminoadipyl)-l-cysteinyl-d-valine (ACV) in the cytosol. Subsequently the bicyclic ring structure IPN is formed via oxidative ring closure from the linear ACV tripeptide by cytosolic IPN synthase. IPN is subsequently transported into the peroxisome by the CefP transporter. The penicillin and cephalosporin biosynthesis pathways diverge at this stage. Penicillin biosynthesis occurs in peroxisomes where the hydrophilic l-α-AAA side chain of IPN is exchanged for a hydrophobic acyl group of a side chain precursor by acyl coenzyme A (CoA):isopenicillin N acyltransferase (IAT). In the natural environment penicillin DF, F and K, containing hexenoic acid, ∆3-hexenoic acid and octenoic acid as a side chain, respectively, are produced. Penicillin G and V are synthesized upon supplementation of cultivation media with PAA or POA, respectively. Activation of the side chain precursor in the peroxisomal matrix requires phenylacetyl coenzyme A ligase (PCL) (Koetsier et al. ; Meijer et al. ). In A. chrysogenum, two enzymes are employed in the subsequent step of the cephalosporin biosynthesis pathway, IPN–CoA synthetase, IPN–CoA epimerase. These enzymes are the components of the IPN epimerase system and catalyse the isomerization of the l-α-AAA side chain of IPN to the d-enantiomer to produce penicillin N. Bioinformatic analysis of genes encoding two components of the IPN epimerase system, cefD1 and cefD2, revealed that both proteins contain putative peroxisomal targeting signals (Martin et al.). In P. chrysogenum the putative homologous proteins of the IPN epimerase system were found in the peroxisomal matrix supporting the hypothesis that this step of cephalosporin biosynthesis may occur in peroxisomes (Kiel et al. ). Moreover, recent studies have revealed the presence of two peroxisomal membrane proteins: CefP and CefM, implied for the translocation of the penicillin N intermediate. The completion of cephalosporin biosynthesis occurs in the cytosol, where bifunctional enzyme with expandase and hydroxylase activities converts penicillin N into deacetoxycephalosporin C and subsequently into deacetylcephalosporin C (DAC). The thiazolidine ring of penicillin is exchanged by the six-membered dihydrothiazine ring forming the cephem nucleus. In the final step, which is catalyzed by acetyl-CoA:DAC acetyltransferase (DAT), DAC is converted into cephalosporin C
